Curated chemical-gene interactions, Comparative Toxicogenomics Database
Organism: organism not stated

Interactions in context:
- the compound inhibits the reaction [[Hypoxanthine co-treated with XDH protein] results in increased reduction of Nitroblue Tetrazolium] (PMID 9630350)

Compound: Mn(III) 5,10,15,20-tetrakis(N-methylpyridinium-2-yl)porphyrin (MeSH C502230)
